Organism: Bos taurus
Type: enzyme
General function: Involved in nucleic acid binding

Associated metabolites:
trans-Aconitic acid; Zinc

Protein: ZNF554 protein (gene ZNF554, UniProt A6QNX1, BMDBP01808)